P2X7R in Retinal Diseases: A Review
Role of P2X7R in Retinal Diseases: A Review. Chunli Li, et al. Immun Inflamm Dis. 2025 May;13(5). PMC12093350, F1

Molecular signaling pathway of P2X7R in retina

Candidate Homo sapiens genes, from OCR of the figure and alias matching: CD40, NLRP3, GSDMD
